Gene cluster studied by experiment.
Organism: uncultured bacterium
Genome: LT674125, 126-38827
Loci: SIP56311.1-SIP56341.1
Evidence: fosmid library screen, enzyme activity assay, thin layer chromatography
PMID: 28091525

Genes in order:

SIP56311.1, 127-468 (+): hypothetical protein
SIP56312.1, 450-1811 (-): transcription factor, HTH_8,DBD-SUPERFAMILY + 0037176
SIP56313.1, 1955-3442 (-): Outer membrane efflux protein
SIP56314.1, 3636-4148 (+): signal transduction protein, Glyoxalase
SIP56315.1, 4207-5760 (+): transporter, TC 3.B.1.1.2
SIP56316.1, 5792-6724 (+): Oxaloacetate decarboxylase, gamma chain
SIP56317.1, 6748-7182 (+): gnl|TC-DB|Q9V0A6|3.B.1.1.5
SIP56318.1, 7184-8344 (+): transporter, TC 3.B.1.1.2
SIP56319.1, 8517-9869 (+): signal transduction protein, TPR_1,TPR_2
SIP56320.1, 9979-11829 (+): CAZyme, GH13_46
SIP56321.1, 12300-13310 (-): Fructose-bisphosphate aldolase
SIP56322.1, 13593-14423 (-): Endonuclease/Exonuclease/phosphatase family protein
SIP56323.1, 14442-15716 (+): IS2 repressor TnpA-transposase TnpB
SIP56324.1, 16126-16377 (+): 50S ribosomal protein L31 type B
SIP56325.1, 16559-18085 (+): Protease HtpX
SIP56326.1, 18177-19265 (-): Aminomethyltransferase
SIP56327.1, 19297-20520 (-): Peptidase T
SIP56328.1, 20717-22129 (-): signal transduction protein, Pribosyltran
SIP56329.1, 22301-23107 (+): transcription factor, HTH_AraC,DBD-SUPERFAMILY + 0035607
SIP56330.1, 23111-24052 (-): signal transduction protein, Fer4
SIP56331.1, 24258-26411 (-): CAZyme, GH97
SIP56332.1, 26639-27124 (-): hypothetical protein
SIP56333.1, 27850-28227 (+): transporter, TC 1.A.43.1.1
SIP56334.1, 28241-28909 (+): Pentapeptide repeats (8 copies)
SIP56335.1, 28975-30264 (+): Enolase
SIP56336.1, 30368-32620 (-): CAZyme, GH3
SIP56337.1, 32623-33915 (-): CAZyme, GH158
SIP56338.1, 34005-34949 (-): CAZyme, GH16_3
SIP56339.1, 35035-35244 (-): hypothetical protein
SIP56340.1, 35318-36913 (-): SusD family protein
SIP56341.1, 36932-38827 (-): TonB dependent receptor

Name of this entry: xylan degradation locus of uncultured bacterium (PUL0335).